Curated chemical-gene interactions, Comparative Toxicogenomics Database
Organism: organism not stated

Interactions in context:
- SLC26A1 protein results in increased secretion of the compound (PMID 19002488)
- SLC26A6 protein results in increased secretion of the compound (PMID 19002488)

Compound: Oxalic Acid (MeSH D019815)
